RNA Polymerase III Transcription

Organism: Homo sapiens
Source: Reactome R-HSA-74158; GO: transcription by RNA polymerase III (GO:0006383)

Parent pathway: Gene expression (Transcription)
Contains the pathways:
- RNA Polymerase III Transcription Initiation (followed by: RNA Polymerase III Chain Elongation)
- RNA Polymerase III Chain Elongation (followed by: RNA Polymerase III Transcription Termination)
- RNA Polymerase III Transcription Termination
- RNA Polymerase III Abortive And Retractive Initiation

RNA polymerase III is one of three types of nuclear RNA polymerases present in eucaryotic cells. About 10% of the total transcription in dividing cells can be attributed to its activity. It synthesizes an eclectic collection of catalytic or structural RNA molecules, some of which are involved in protein synthesis, pre-mRNA splicing, tRNA processing, and the control of RNA polymerase II elongation, whereas some others have still unknown functions. Like other RNA polymerases, RNA polymerase III cannot recognize its target promoters directly. Instead it is recruited to specific promoter sequences through the help of transcription factors. There are three basic types of RNA polymerase III promoters, called types 1, 2, and 3(Geiduschek and Kassavetis, 1992). Although in vivo, RNA polymerase III may be recruited to these promoters as part of a large complex (holo RNA polymerase III) containing the polymerase and its initiation factors (Wang et al., 1997), in vitro the reaction can be divided into several steps. First, the promoter elements are recognized by DNA binding factors, which then recruit a factor known as TFIIIB. TFIIIB itself then directly contacts RNA polymerase III. In human cells but not in S. cerevisiae, there are at least two versions of TFIIIB. One contains TBP, Bdp1, and Brf1 (Brf1-TFIIIB), and the other TBP, Bdp1, and Brf2 (Brf2-TFIIIB) (Schramm et al., 2000; Teichmann et al., 2000).
PMID: 11040218, 9308965, 11121026

Members (sub-pathways included) (41): BDP1, BRF1, BRF2, CRCP, GTF3A, GTF3C1, GTF3C2, GTF3C3, GTF3C4, GTF3C5, GTF3C6, NFIA, NFIB, NFIC, NFIX, POLR1C, POLR1D, POLR2E, POLR2F, POLR2H, POLR2K, POLR2L, POLR3A, POLR3B, POLR3C, POLR3D, POLR3E, POLR3F, POLR3G, POLR3GL, POLR3H, POLR3K, POU2F1, SNAPC1, SNAPC2, SNAPC3, SNAPC4, SNAPC5, SSB, TBP, ZNF143